Mettl13: innate immunity interactions
Curated in InnateDB. Organism: Mus musculus.

Stat4 interacts with Mettl13 (transcriptional regulation; Mettl13 dna). chromatin immunoprecipitation array, CD4-positive helper T cell, PMID 19710469